One subsystem of iECIAI1_1343, a genome-scale metabolic model of Escherichia coli IAI1: 22 reactions and 23 genes.
The model file names no subsystems; reactions are grouped by the subsystem or pathway that their identifiers have in BiGG, VMH, KEGG or MetaCyc, so a group may be only a fragment of its pathway.

- ATP C10H12N5O13P3 + L-Cysteine + TRNA(Cys) -> AMP C10H12N5O7P + L-Cysteinyl-tRNA(Cys) + Diphosphate in the cytosol. Cysteinyl-tRNA synthetase (EC 6.1.1.16, 6.1.1.15), encoded by cysS. KEGG R03650; MetaNetX MNXR97018.
- L-Alanine + ATP C10H12N5O13P3 + TRNA(Ala) -> L-Alanyl-tRNA(Ala) + AMP C10H12N5O7P + Diphosphate in the cytosol. Alanyl-tRNA synthetase (EC 6.1.1.7), encoded by alaS. MetaNetX MNXR95701.
- ATP C10H12N5O13P3 + Glycine + TRNA(Gly) -> AMP C10H12N5O7P + Glycyl-tRNA(Gly) + Diphosphate in the cytosol. Glycyl-tRNA synthetase (EC 6.1.1.14), encoded by glyS and glyQ. KEGG R03654; MetaNetX MNXR100365.
- L-Arginine + ATP C10H12N5O13P3 + TRNA(Arg) -> AMP C10H12N5O7P + L-Arginyl-tRNA(Arg) + Diphosphate in the cytosol. Arginyl-tRNA synthetase (EC 6.1.1.19), encoded by argS. KEGG R03646; MetaNetX MNXR95950.
- L-Asparagine + ATP C10H12N5O13P3 + TRNA Asn C10H17O10PR2 -> AMP C10H12N5O7P + L-Asparaginyl-tRNA(Asn) + Diphosphate in the cytosol. Asparaginyl-tRNA synthetase (EC 6.1.1.22), encoded by asnS. KEGG R03648; MetaNetX MNXR96064.
- L-Aspartate + ATP C10H12N5O13P3 + TRNA(Asp) -> AMP C10H12N5O7P + L-Aspartyl-tRNA(Asp) + Diphosphate in the cytosol. Aspartyl-tRNA synthetase (EC 6.1.1.12, 6.1.1.23), encoded by aspS. KEGG R05577; MetaNetX MNXR96101.
- ATP C10H12N5O13P3 + L-Isoleucine + TRNA(Ile) -> AMP C10H12N5O7P + L-Isoleucyl-tRNA(Ile) + Diphosphate in the cytosol. Isoleucyl-tRNA synthetase (EC 6.1.1.5), encoded by ileS. KEGG R03656; MetaNetX MNXR100820.
- ATP C10H12N5O13P3 + L-Lysine + TRNA(Lys) -> AMP C10H12N5O7P + L-Lysine-tRNA (Lys) + Diphosphate in the cytosol. Lysyl-tRNA synthetase (EC 6.1.1.6), encoded by lysS. KEGG R03658; MetaNetX MNXR101264.
- ATP C10H12N5O13P3 + L-Methionine + TRNA(Met) -> AMP C10H12N5O7P + L-Methionyl-tRNA (Met) + Diphosphate in the cytosol. Methionyl-tRNA synthetase (EC 6.1.1.10), encoded by metG. KEGG R03659; MetaNetX MNXR101488.
- 10-Formyltetrahydrofolate + L-Methionyl-tRNA (Met) -> N-Formylmethionyl-tRNA + H+ + 5,6,7,8-Tetrahydrofolate in the cytosol. Methionyl-tRNA formyltransferase (EC 2.1.2.9), encoded by fmt. KEGG R03940; MetaNetX MNXR99604.
- ATP C10H12N5O13P3 + L-Serine + TRNA(Ser) -> AMP C10H12N5O7P + Diphosphate + L-Seryl-tRNA(Ser) in the cytosol. Seryl-tRNA synthetase (EC 6.1.1.11), encoded by serS. KEGG R03662; MetaNetX MNXR104350.
- ATP C10H12N5O13P3 + L-Histidine + TRNA(His) -> AMP C10H12N5O7P + L-Histidyl-tRNA(His) + Diphosphate in the cytosol. Histidyl-tRNA synthetase (EC 6.1.1.21), encoded by hisS. KEGG R03655; MetaNetX MNXR100643.
- ATP C10H12N5O13P3 + L-Leucine + TRNA(Leu) -> AMP C10H12N5O7P + L-Leucyl-tRNA(Leu) + Diphosphate in the cytosol. Leucyl-tRNA synthetase (EC 6.1.1.4), encoded by leuS. KEGG R03657; MetaNetX MNXR101053.
- ATP C10H12N5O13P3 + L-Threonine + TRNA(Thr) -> AMP C10H12N5O7P + Diphosphate + L-Threonyl-tRNA(Thr) in the cytosol. Threonyl-tRNA synthetase (EC 6.1.1.3), encoded by thrS. KEGG R03663; MetaNetX MNXR104848.
- ATP C10H12N5O13P3 + L-Phenylalanine + TRNA(Phe) -> AMP C10H12N5O7P + L-Phenylalanyl-tRNA(Phe) + Diphosphate in the cytosol. Phenylalanyl-tRNA synthetase (EC 6.1.1.20), encoded by pheT and pheS. KEGG R03660; MetaNetX MNXR102634.
- ATP C10H12N5O13P3 + L-Proline + TRNA(Pro) -> AMP C10H12N5O7P + Diphosphate + L-Prolyl-tRNA(Pro) in the cytosol. Prolyl-tRNA synthetase (EC 6.1.1.15), encoded by proS. KEGG R03661; MetaNetX MNXR103208.
- ATP C10H12N5O13P3 + L-Glutamine + TRNA(Gln) -> AMP C10H12N5O7P + L-Glutaminyl-tRNA(Gln) + Diphosphate in the cytosol. Glutaminyl-tRNA synthetase (EC 6.1.1.18), encoded by glnS. KEGG R03652; MetaNetX MNXR100257.
- ATP C10H12N5O13P3 + TRNA(Trp) + L-Tryptophan -> AMP C10H12N5O7P + Diphosphate + L-Tryptophanyl-tRNA(Trp) in the cytosol. Tryptophanyl-tRNA synthetase (EC 6.1.1.2), encoded by trpS. KEGG R03664; MetaNetX MNXR104948.
- ATP C10H12N5O13P3 + TRNA(Tyr) + L-Tyrosine -> AMP C10H12N5O7P + Diphosphate + L-Tyrosyl-tRNA(Tyr) in the cytosol. Tyrosyl-tRNA synthetase (EC 6.1.1.1), encoded by tyrS. KEGG R02918; MetaNetX MNXR105001.
- ATP C10H12N5O13P3 + TRNA(Val) + L-Valine -> AMP C10H12N5O7P + Diphosphate + L-Valyl-tRNA(Val) in the cytosol. Valyl-tRNA synthetase (EC 6.1.1.9), encoded by valS. KEGG R03665; MetaNetX MNXR105186.
- ATP C10H12N5O13P3 + L-Serine + TRNA(SeCys) -> AMP C10H12N5O7P + Diphosphate + L-Seryl-tRNA(Sec) in the cytosol. Seryl-tRNA synthetase (selenocystein) (EC 6.1.1.11), encoded by serS. MetaNetX MNXR104309.
- Selenophosphate + L-Seryl-tRNA(Sec) -> H+ + Phosphate + L-Selenocysteinyl-tRNA(Sec) in the cytosol. Selenocysteine synthase (EC 2.9.1.1), encoded by selA. KEGG R08219; MetaNetX MNXR104314.

Genes: cysS, alaS, glyS, glyQ, argS, asnS, aspS, ileS, lysS, metG, serS, hisS, leuS, thrS, pheT, pheS, proS, glnS, trpS, tyrS, valS, fmt, selA

Subsystem: tRNA charging